L-threonine biosynthesis in Escherichia coli O1:K1 / APEC

Class: Amino-acid biosynthesis

Sub-pathway: L-threonine from L-aspartate
Step 4 of 5: Homoserine kinase, gene thrB (Ecok1_00020), UniProt A1A756, EC 2.7.1.39
  L-homoserine + ATP = O-phospho-L-homoserine + ADP + H(+) [RHEA:13985]
  Location: Cytoplasm
  Evidence for the pathway: by sequence model
